# hsa-miR-676-3p

Organism: Homo sapiens
Source: miRTarBase
Content: experimentally tested microRNA to target interactions; genes are those of the organism named

Weak evidence from HITS-CLIP, PMID 19536157 (4):
- KCNJ10 (potassium inwardly rectifying channel subfamily J member 10)
- ARMH4 (armadillo like helical domain containing 4)
- SLC12A3 (solute carrier family 12 member 3)
- CDS2 (CDP-diacylglycerol synthase 2)

Weak evidence from HITS-CLIP, PMID 23313552 (1):
CRISPLD2

Weak evidence from HITS-CLIP, PMID 23824327 (21):
- WDFY2 (WD repeat and FYVE domain containing 2)
- VDAC2 (voltage dependent anion channel 2)
- FGD1 (FYVE, RhoGEF and PH domain containing 1)
- FAHD2A (fumarylacetoacetate hydrolase domain containing 2A)
- ZMAT3 (zinc finger matrin-type 3)
- ZNF747 (zinc finger protein 747)
- LIPC (lipase C, hepatic type)
- OR9Q1 (olfactory receptor family 9 subfamily Q member 1)
- IQSEC1 (IQ motif and Sec7 domain ArfGEF 1)
- MVB12B (multivesicular body subunit 12B)
- SERPINA3 (serpin family A member 3)
- B3GNT6 (UDP-GlcNAc:betaGal beta-1,3-N-acetylglucosaminyltransferase 6)
- CCBE1 (collagen and calcium binding EGF domains 1)
- ATP2B3 (ATPase plasma membrane Ca2+ transporting 3)
- ZNF277 (zinc finger protein 277)
- VWA1 (von Willebrand factor A domain containing 1)
- GLIS3 (GLIS family zinc finger 3)
- GABRB1 (gamma-aminobutyric acid type A receptor subunit beta1)
- UBXN2A (UBX domain protein 2A)
- UBA6 (ubiquitin like modifier activating enzyme 6)
- MRM2 (mitochondrial rRNA methyltransferase 2)

Weak evidence from HITS-CLIP, PMID 24906430 (1):
RAB7A

Weak evidence from HITS-CLIP, PMID 27418678 (2):
RGS16 TIPRL

Weak evidence from PAR-CLIP, PMID 20371350 (2):
RPL7L1, CDC5L

Weak evidence from PAR-CLIP, PMID 21572407 (6):
IL6ST ING1 RNF157 SLC29A1 VEZF1 VLDLR

Weak evidence from PAR-CLIP, PMID 22012620 (3):
MSI2, IYD, ETV6

Weak evidence from PAR-CLIP, PMID 23446348 (2):
RPL15 FKBP14

Weak evidence from PAR-CLIP, PMID 23592263 (3):
GBA2, MYO1D, ZNF24

Weak evidence from PAR-CLIP, PMID 23708386 (1):
- CCDC144A (coiled-coil domain containing 144A)

Weak evidence from PAR-CLIP, PMID 24398324 (1):
CTBP1

Weak evidence from PAR-CLIP, PMID 26701625 (3):
- E2F6 (E2F transcription factor 6)
- POLR2E (RNA polymerase II, I and III subunit E)
- SEPTIN4 (septin 4)

Weak evidence from PAR-CLIP, PMID 27292025 (1):
- OLFML2A (olfactomedin like 2A)
